Pathway figure: F igure  10
Paper: Dihydropyridine Receptors as Voltage Sensors for a Depolarization-evoked, IP3R-mediated, Slow Calcium Signal in Skeletal Muscle Cells. Roberto Araya, et al. J Gen Physiol. 2003 Jan;121(1):3-16. PMC2217318, F igure  10

Caption: Schematic description of receptors and pathways known to be involved in IP3-generated calcium signals and early gene regulation in muscle cells. The signaling pathway begins at the DHPR located in the T-tubule membrane; a heterotrimeric G protein with a Gi type subunit is proposed to interact with DHPR and to activate PLC to produce IP3 and DAG. IP3 will diffuse into the cytosol and reach IP3Rs located both at the SR membrane and at the nuclear envelope. Calcium release will occur independently into both cytosol and nucleoplasm and several calcium-dependent mechanisms will be activated. ERKs 1/2 will be phosphorylated in the cytosol and phosphorylated CREB (P-CREB) will increase inside the nucleus. Transcription of early genes such as c-jun will increase after P-CREB activation of a CRE box located upstream. All of the above steps are based on published data. Roles for the Ras-raf pathway upstream of ERKs and for PKC, activated by DAG as nuclear coactivator of CREB are postulated based on inhibition experiments (unpublished data). Red arrows denote activation and blue arrows indicate release.
